Organism: Homo sapiens
Source: miRTarBase
Content: experimentally tested microRNA to target interactions; genes are those of the organism named

Weak evidence from HITS-CLIP, PMID 19536157 (15):
NLN, ITPA, C3orf18, MUC20, MRPL45, FGF1, ARMC12, CLIC5, ASCC1, CDCA4, CERS4, CYTH2, MYLK3, C8A, FAM229B

Weak evidence from HITS-CLIP, PMID 22927820 (1):
- ACOT9 (acyl-CoA thioesterase 9)

Weak evidence from HITS-CLIP, PMID 23313552 (11):
ADM, AMMECR1L, AP3B2, CDK6, MIDN, MOGAT1, RHOH, RNF115, SLC26A2, WRN, ZFPM1

Weak evidence from HITS-CLIP, PMID 23706177 (2):
- FLG2 (filaggrin 2)
- SAR1A (secretion associated Ras related GTPase 1A)

Weak evidence from HITS-CLIP, PMID 23824327 (73):
ABCA6, ADCY2, AK1, ALG14, ANO6, APOB, ARL17B, BMERB1, BTLA, CCDC134, CCDC142, CCR6, CHDH, COX19, FADS6, FBXL2, FXN, GEMIN6, GOSR1, HACD4, HIF1AN, HLA-E, HNRNPK, ICOSLG, IGSF9B,
ISCA2, ITPKC, JPH2, KAT7, KIAA0930, MASTL, MED18, MEIOC, METTL2B, MSANTD4, MTMR10, MVB12B, NOVA2, NUDT3, OPTN, PCSK2, PGBD4, PGBD5, PIGG, PIP4P2, POGLUT3, POLQ, POLR3A, PRXL2A, PTCH1,
PXMP4, PYCR3, QPRT, RANGAP1, RBM27, RTTN, SF3A3, SGO1, SLC16A10, SLC2A6, SLC31A1, SLC35B4, SLC60A2, STAT3, STRN3, TDRD1, TIGD6, TNFSF8, ZNF554, ZNF74, ZNF786, ZNF845, ZYG11B

Weak evidence from HITS-CLIP, PMID 24906430 (6):
- ABL2 (ABL proto-oncogene 2, non-receptor tyrosine kinase)
- HEBP2 (heme binding protein 2)
- IDS (iduronate 2-sulfatase)
- POM121L7P (POM121 transmembrane nucleoporin like 7 pseudogene)
- RHBDL2 (rhomboid like 2)
- ZFP14 (ZFP14 zinc finger protein)

Weak evidence from HITS-CLIP, PMID 27418678 (5):
CALCOCO2, HSPA4L, LUC7L, POFUT4, SEPTIN14

Weak evidence from PAR-CLIP, PMID 20371350 (5):
- PCSK9 (proprotein convertase subtilisin/kexin type 9)
- PRIM1 (DNA primase subunit 1)
- TMEM120B (transmembrane protein 120B)
- IL36R (interleukin 36 receptor)
- OPRD1 (opioid receptor delta 1)

Weak evidence from PAR-CLIP, PMID 21572407 (8):
ERC1, ESF1, PLEKHA3, RBM43, SAMD8, ZBTB8A, ZC3H12C, ZNF460

Weak evidence from PAR-CLIP, PMID 22012620 (13):
- ARHGAP27 (Rho GTPase activating protein 27)
- BARD1 (BRCA1 associated RING domain 1)
- CCDC80 (coiled-coil domain containing 80)
- RRAD (RRAD, Ras related glycolysis inhibitor and calcium channel regulator)
- SENP3 (SUMO specific peptidase 3)
- SMOC1 (SPARC related modular calcium binding 1)
- TARS1 (threonyl-tRNA synthetase 1)
- TMEM74B (transmembrane protein 74B)
- TMOD2 (tropomodulin 2)
- TNFRSF13C (TNF receptor superfamily member 13C)
- UNC119B (unc-119 lipid binding chaperone B)
- WT1 (WT1 transcription factor)
- ZDHHC8 (zDHHC palmitoyltransferase 8)

Weak evidence from PAR-CLIP, PMID 22100165 (2):
- PYGO1 (pygopus family PHD finger 1)
- ZNF439 (zinc finger protein 439)

Weak evidence from PAR-CLIP, PMID 22291592 (4):
- CHMP3 (charged multivesicular body protein 3)
- CLMN (calmin)
- RNF103-CHMP3 (RNF103-CHMP3 readthrough)
- TMEM119 (transmembrane protein 119)

Weak evidence from PAR-CLIP, PMID 23446348 (20):
- ARRDC2 (arrestin domain containing 2)
- CXorf38 (chromosome X open reading frame 38)
- DDX19B (DEAD-box helicase 19B)
- KBTBD6 (kelch repeat and BTB domain containing 6)
- KDELR1 (KDEL endoplasmic reticulum protein retention receptor 1)
- KIAA1549 (KIAA1549)
- LEAP2 (liver enriched antimicrobial peptide 2)
- MEAK7 (MTOR associated protein MEAK7)
- MRPL52 (mitochondrial ribosomal protein L52)
- N4BP2L2 (NEDD4 binding protein 2 like 2)
- NIPAL1 (NIPA like domain containing 1)
- NPEPPS (aminopeptidase puromycin sensitive)
- PAICS (phosphoribosylaminoimidazole carboxylase and phosphoribosylaminoimidazolesuccinocarboxamide synthase)
- PHC3 (polyhomeotic homolog 3)
- RESF1 (retroelement silencing factor 1)
- SLC1A5 (solute carrier family 1 member 5)
- STAR (steroidogenic acute regulatory protein)
- TRIM58 (tripartite motif containing 58)
- UBE2G2 (ubiquitin conjugating enzyme E2 G2)
- ZNF491 (zinc finger protein 491)

Weak evidence from PAR-CLIP, PMID 23592263 (9):
GREM2, KCTD15, HDGF, POLM, ZBTB7A, WDR81, TNRC6B, REL, EFTUD2

Weak evidence from PAR-CLIP, PMID 23708386 (1):
DYNLL2

Weak evidence from PAR-CLIP, PMID 24398324 (1):
AGRN

Weak evidence from PAR-CLIP, PMID 26701625 (8):
BLCAP, GRK2, KLF9, SDC4, STK11, VPS52, ZBED1, ZBTB7B

Weak evidence from PAR-CLIP, PMID 27292025 (22):
CACNG8, DBT, DCAF16, DUSP18, ECE1, FFAR1, GPR75, GPSM2, KLHL7, LRCH3, LRP10, MAPKAPK5, MLXIP, NECAB3, ORAI2, PGCKA1, RABGAP1, RACGAP1, RRP36, SMYD4, ZNF320, ZNF34

microRNA: hsa-miR-500b-3p
